NACA (nascent polypeptide-associated complex alpha subunit)
Signalling relations curated in SPIKE. Organism: Homo sapiens.

Upstream: ATM regulates (effect not stated) NACA by phosphorylation [Matsuoka 2007, PMID 17525332]
Interacts with: H2AX (IP) [PMID 20000738]; RIF1 (Y2H) [PMID 17145710]; ZHX1 (IP) [PMID 16169070, 16713569]; APLP1 (IP) [PMID 16169070]; FUNDC2 (IP) [PMID 16169070]; LRIF1 (Y2H) [PMID 16169070]; CCDC90B (Y2H) [PMID 16169070]; IGSF21 (Y2H) [PMID 16169070, 17145710]; TBP (IP) [PMID 16713569]; SRP54 (Y2H) [PMID 16239928]